Increase, Oxidative Stress leads to Altered Stress Response Signaling
Key event relationship 3316, AOP-Wiki
Upstream event: Increase, Oxidative Stress
Downstream event: Altered Stress Response Signaling

Taxa (evidence): human (low), mouse (high), rat (high), Pig (moderate)
Life stages: Juvenile (high), Adult (moderate)
Sex: Male (high), Female (low), Unspecific (low)

Part of:
- Deposition of energy leads to abnormal vascular remodeling (AOP 470)
- Deposition of Energy Leading to Learning and Memory Impairment (AOP 483)

Description:
Oxidative stress occurs when the production of free radicals exceeds the capacity of cellular antioxidant defenses (Cabrera & Chihuailaf, 2011). Reactive oxygen species (ROS) and reactive nitrogen species (RNS) are both free radicals that can contribute to oxidative stress (Ping et al., 2020); however, ROS are more commonly studied than RNS (Nagane et al., 2021). ROS can mediate oxidative damage to biomacromolecules as they react with DNA, proteins and lipids, resulting in functional changes to these molecules (Ping et al., 2020). For example, ROS acting on lipids creates lipid peroxidation (Cabrera & Chihuailaf, 2011).
Many signaling pathways control and maintain physiological balance within a living organism, and these can be impacted by oxidative stress. Excessive reactive oxygen and nitrogen species (RONS) during oxidative stress can modify biological molecules and directly cause DNA damage, which can lead to altered signal transduction pathways (Hughson, Helm & Durante, 2018; Lehtinen & Bonni, 2006; Nagane et al., 2021; Ping et al., 2020; Ramadan et al., 2021; Schmidt-Ullrich et al., 2000; Soloviev & Kizub, 2019; Wang, Boerma & Zhou, 2016; Venkatesulu et al., 2018; Zhang et al., 2016). Different cell types can express distinct cellular pathways that can have varied response to an increase in oxidative stress. For example, oxidative stress in endothelial cells has been shown to inhibit the insulin-like growth factor 1 receptor (IGF-1R) and phosphatidylinositol-3-kinase/protein kinase B (PI3K/Akt) pathway and to activate the mitogen-activated protein kinase (MAPK) pathway, which can then have downstream detrimental effects (Ping et al., 2020). The MAPK family pathway is also activated in the central nervous system (CNS) in response to oxidative stress through calcium-induced phosphorylation of several kinases. These include phosphoinositide 3-kinase (PI3K), protein kinase A (PKA) and protein kinase C (PKC) and calcium/calmodulin-dependent protein kinase II (CaMKII) (Lehtinen & Bonni, 2006; Li et al., 2013; Ramalingam & Kim, 2012).

Weight of evidence:
Overall weight of evidence: High

Biological plausibility:
Many reviews describe the role of oxidative stress in altered signaling. The mechanisms through which oxidative stress can contribute to changes in various signaling pathways are well-described. For example, oxidative stress can directly alter signaling pathways through protein oxidation (Ping et al., 2020; Schmidt-Ullrich et al., 2000; Valerie et al., 2007). Oxidation of cysteine and methionine residues, which are particularly sensitive to oxidation, can cause conformational change, protein expansion, and degradation, leading to changes in the protein levels of signaling pathways (Ping et al., 2020). Furthermore, oxidation of key residues in signaling proteins can alter their function, resulting in altered signaling. For example, oxidation of methionine 281 and 282 in the Ca2+/calmodulin binding domain of Ca2+/calmodulin-dependent protein kinase II (CaMKII) leads to constitutive activation of its kinase activity and subsequent downstream alterations in signaling pathways (Li et al., 2013; Ping et al., 2020). Similarly, during oxidative stress, tyrosine phosphatases can be inhibited by oxidation of a catalytic cysteine residue, resulting in increased phosphorylation of proteins in various signaling pathways (Schmidt-Ullrich et al., 2000; Valerie et al., 2007). Particularly relevant to this are the MAPK pathways. For example, the extracellular signal-regulated kinase (ERK) pathway is activated by upstream tyrosine kinases and relies on tyrosine phosphatases for deactivation (Lehtinen & Bonni, 2006; Valerie et al., 2007).
Furthermore, oxidative stress can indirectly influence signaling pathways through oxidative DNA damage which can lead to mutations or changes in the gene expression of proteins in signaling pathways (Ping et al., 2020; Schmidt-Ullrich et al., 2000; Valerie et al., 2007). DNA damage surveillance proteins like ataxia telangiectasia mutated (ATM) kinase and ATM/Rad3-related (ATR) protein kinase phosphorylate over 700 proteins, leading to changes in downstream signaling (Nagane et al., 2021; Schmidt- Ullrich et al., 2000; Valerie et al., 2007). For example, ATM, activated by oxidative DNA damage, phosphorylates many proteins in the ERK, p38, and Jun N-terminal kinase (JNK) MAPK pathways, leading to various downstream effects (Nagane et al., 2021; Schmidt-Ullrich et al., 2000).
The response of oxidative stress on signaling pathways has been studied extensively in various diseases. Herein presented are examples relevant to a few cell types related to impaired learning and memory.. Many other pathways are plausible but available research has highlighted these to be critical to disease.
Endothelial cells: Endothelial cells can normally produce ROS. Antioxidant enzymes and the glutathione redox buffer control the redox state of vascular tissues. However, the dysregulation of signaling pathways can occur in the endothelium when oxidative stress is favored (Soloviev & Kizub, 2019). Oxidative stress can activate the acidic sphingomyelinase (ASMase)/ceramide pathway, the MAPK pathways, the p53/p21 pathway, and the signaling proteins p16 and p21, as well as inhibit the PI3K/Akt pathway (Hughson, Helm & Durante, 2018; Nagane et al., 2021; Ping et al., 2020; Ramadan et al., 2021; Soloviev & Kizub, 2019; Wang, Boerma & Zhou, 2016).
Brain cells: oxidative stress can induce alterations to various pathways such as the PI3K/Akt pathway, cAMP response element- binding protein (CREB) pathway, the p53/p21 pathway, as well as the MAPK family pathways, including JNK, ERK and p38 (Lehtinen & Bonni, 2006; Ramalingam & Kim, 2012).
Additionally, the electron transport chain in the mitochondria is an important source of ROS, which can damage mitochondria by inducing mutations in mitochondrial DNA. These mutations lead to mitochondrial dysfunction due to alterations in cellular respiration mechanisms that perpetuates oxidative stress and can then induce the release of signaling molecules related to apoptosis from the mitochondria. Pro-apoptotic markers (Bax, Bak and Bad) and anti-apoptotic markers (Bcl-2 and Bcl-xL) can regulate the caspase pathway that ultimately mediate apoptosis (Annunziato et al., 2003; Wang & Michaelis, 2010; Wu et al., 2019).
The mechanisms of oxidative stress leading to altered signaling may be different for each pathway. For example, although both the PI3K/Akt and MAPK pathways can be regulated by insulin-like growth factor (IGF)-1, ROS results in selective inhibition of the IGF- 1R/PI3K/Akt pathway by inhibiting the IGF-1 receptor (IGF-1R) activation of IRS1 (Ping et al., 2020). Additionally, ROS-induced MAPK activation can be done through Ras-dependent signaling. Firstly, oxygen radicals mediate the phosphorylation of upstream epidermal growth factor receptors (EGFRs) on tyrosine residues, resulting in increased binding of growth factor receptor-bound protein 2 (Grb2) and subsequent activation of Ras signaling (Lehtinen & Bonni, 2006). Direct inhibition of MAPK phosphatases with hydroxyl radicals also activates this pathway (Li et al., 2013). In another mechanism, ROS competitively inhibit the Wnt/β-catenin pathway through the activation of forkhead box O (FoxO), which are involved in the antioxidant response and require binding of β- catenin for transcriptional activity (Tian et al., 2017).

Empirical evidence:
Evidence for this relationship was collected from studies using in vivo mouse, rat, and pig models, as well as in vitro mouse-derived, rat-derived, bovine-derived, and human-derived models. The stressors used to support this relationship include gamma rays, X rays, microgravity, hydrogen peroxide, chronic cold stress, heavy ion radiation, simulated ischemic stroke and growth differentiation factor (GDF) 15 overexpression. These stressors were shown to increase levels of oxidative stress and induce changes within relevant signaling pathways (Azimzadeh et al., 2021; Azimzadeh et al., 2015; Fan et al., 2017; Xu et al., 2019; Suman et al., 2013; Limoli et al., 2004; Tian et al., 2020; Hladik et al., 2020; ; Hasan, Radwan & Galal, 2019; El-Missiry et al., 2018; Kenchegowda et al., 2018; ; \, Zhao et al., 2013; Chen et al., 2009; Carvour et al., 2008; Wortel et al., 2019; Azimzadeh et al., 2017; Park et al., 2016; Sakata et al., 2015; Ruffels et al., 2004; Crossthwaite et al., 2002).
Incidence concordance
A few studies demonstrate greater changes to oxidative stress than to altered signaling. Human umbilical vein endothelial cells (HUVECs) irradiated with 10 Gy of X-rays showed a 20-fold increase in ROS and a 0.5-fold decrease in the ratio of p-Akt/Akt (Sakata et al., 2015). It was also shown in rats that MDA levels increased by 1.5-fold while angiotensin and aldosterone increased by 1.4-fold after 6 Gy of gamma rays (Hasan, Radwan & Galal, 2020).
Dose Concordance
Many studies demonstrate dose concordance for this relationship, at the same doses. Low-dose (0.5 Gy) X-ray irradiation of human coronary artery endothelial cells (HCAECs) show increased protein carbonylation with decreased glutathione S-transferase omega- 1 (GSTO1) antioxidant levels and a simultaneous alteration of signaling proteins Rho GDP-dissociation inhibitor (RhoGDI), p16, and p21 (Azimzadeh et al., 2017). A dose of about 2 Gy of gamma rays showed decreased antioxidants as well as decreased protein levels and activation of the PI3K/Akt pathway in pig cardiac tissue (Kenchegowda et al., 2018). Similarly, gamma irradiation at 6 Gy resulted in reduced levels of the antioxidant glutathione (GSH) and increased levels of the lipid peroxidation marker MDA as well as an increase in the renin angiotensin aldosterone system (RAAS) measured in rat heart tissue and blood serum, respectively (Hasan, Radwan & Galal, 2020). HUVECs irradiated with 10 Gy of X-rays demonstrated increased ROS while p-Akt decreased and p-ERK1/2 increased (Sakata et al., 2015). Gamma radiation at 15 Gy led to both increased ROS as well as attenuated p38 MAPK and Nrf2 signaling pathways in murine cardiac tissue (Fan et al., 2017). In contrast, 16 Gy X-ray exposure led to decreased levels of the antioxidant SOD, increased MDA as well as increased MAPK signaling in murine heart tissue (Azimzadeh et al., 2021).
In another study, X-ray irradiation at 16 Gy resulted in decreased SOD and increased MDA and protein carbonylation, which were associated with decreased PI3K/Akt pathway activity and protein levels, decreased ERK activity and protein levels, increased p38 activity, and increased p16 and p21 protein levels in heart tissue (Azimzadeh et al., 2015). Azimzadeh et al. (2015) also showed that at 8 Gy oxidative stress was still observed, but fewer signaling molecule levels and activity were altered at this. Particularly, no changes to MAPK pathways were observed.
Within the rat hippocampus, El-Missiry et al. (2018) demonstrated that exposure to 4 Gy of X-irradiation results in increased 4-HNE (oxidative stress marker) levels, reduced antioxidant activity and an increase in p53 expression. In the cerebral cortex of mice, Suman et al. (2013) reported that 1.6 Gy of 56Fe and 2 Gy of gamma rays increased ROS levels, consequently increased p21 and p53 levels. Limoli et al. (2004) also reported increased ROS levels in mice and rat neural precursor cells after exposure to X- irradiation (1-10 Gy), accompanied by increased expression of p21 and p53. Hladik et al. (2020) exposed female mice to 0.063, 0.125 or 0.5 Gy of gamma-radiation, which resulted in increases of protein carbonylation, as well as increased phosphorylation of CREB, ERK1/2 and p38. Radiation-induced changes in apoptotic markers were also reported. More specifically, there was a significant rise in pro-apoptotic markers Bax and caspase 3, with significant reduction in anti-apoptotic marker Bcl-xL (Hladik et al., 2020). Furthermore, middle cerebral artery occlusion (MCAO) surgery known to simulate ischemic stroke in C57BL/6J mice was shown to increase ROS levels, as well as the phosphorylation of ERK1/2, p38 and JNK (Tian et al., 2020).
Other studies that have used hydrogen peroxide (H2O2) to induce oxidative stress within cell cultures, have also observed alterations in signaling pathways. Zhao et al. (2013) exposed mouse hippocampal-derived HT22 cells to varying concentrations of H2O2 and found a dose-dependent increase in ROS production from 250-1000 µM. Additionally, treating the cells to H2O2 resulted in a concentration-dependent increase of ERK1/2, JNK1/2 and p38 phosphorylation. Ruffels et al. (2004) incubated human neuroblastoma cells (SH-SY5Y) to varying concentrations of H2O2 that ranged from 0.5-1.25 mM and found a dose-dependent increase in JNK1/2, ERK1/2 and Akt phosphorylation. Another study exposed SH-SY5Y and rat pheochromocytoma (PC12) cells to 0.05-2 mM H2O2 and found a dose-dependent increase in ROS from 0-1 mM in SH-SY5Y cells, and from 0-2 mM in PC12 cells with a concentration-dependent increase in ERK1/2, p38 and JNK phosphorylation (Chen et al., 2009). Furthermore, Crossthwaite et al. (2002) incubated neuronal cultures from 15- to 16-day-old Swiss mice to 100, 300 and 1000 µm H2O2 and showed increased levels of ROS. A corresponding increase in ERK1/2 and Akt activation was observed at 100-300 µm, and for JNK1/2 the observation was observed at 1000 µm. Carvour et al. (2008) treated N27 cells (rat dopaminergic cell line) to 3-30 µM H2O2 and measured increased ROS levels, as well as increased apoptotic signaling molecules caspase 3 and proapoptotic kinase protein kinase C-δ (PKCδ) cleavage.
Time Concordance
Limited evidence shows that oxidative stress leads to altered stress response signalling in a time concordant manner. When irradiated with X-rays, HCAECs, BAECs and MCT3T3-E1 osteoblast-like cells show increase in ROS or levels of protein carbonylation, or a decrease in the levels of superoxide dismutase (SOD), catalase (CAT), GSTO1 or GSH at earlier timepoints than alterations in the signaling molecules p16, p21, Ceramide, Runx2, and HO-1 (Azimzadeh et al., 2017; Kook et al., 2015; Wortel et al., 2019). As the key events are both molecular-level changes, both can occur quickly after irradiation. Wortel et al. (2019) found that increased hydrogen peroxide levels could be observed in vitro as early as 2 minutes post-irradiation, while ASMase activity and ceramide levels were only increased 5 minutes post-irradiation.
When exposed to H2O2, PC12 cells show an increase production of ROS with a corresponding increase in phosphorylation of MAPK proteins in a time-dependent fashion. An increase in ERK1/2, JNK and p38 phosphorylation was observed within 5-15 minutes and sustained for over 2 hours (Chen et al., 2009). When exposed to cold stress for 1, 2 and 3 weeks, MDA levels increased in a time-dependent manner from 1-3 weeks within the brain tissue isolated from C57BL/6 mice. The expressions of JNK, ERK and p38 phosphorylation levels were all also significantly upregulated in chronic cold-stressed groups for all time-points (Xu et al., 2019). After gamma irradiation (2 Gy), ROS increased 2 months post-irradiation, while increased p21 and decreased Bcl-2 were only observed at 12 months (Suman et al., 2013). However, other signaling molecules were increased at both times.
Essentiality
Several studies have investigated the essentiality of the relationship, where the blocking or attenuation of the upstream KE causes a change in frequency of the downstream KE. The increase in oxidative stress can be modulated by certain drugs, antioxidants and media. L-carnitine injections decreased ROS and increased p-p38/p38 and p-Nrf2/Nrf2 signaling (Fan et al., 2017). Fenofibrate was found to return SOD, phosphorylated MAPK signaling proteins and increase Nrf2 levels (Azimzadeh et al., 2021). Antioxidants (N- acetyl cysteine, curcumin) were shown to restore or reduce ROS levels closer to control levels following radiation or microgravity exposure, respectively. . Sildenafil is another drug that was found to reduce ROS generation by inhibiting O2- production and intracellular peroxynitrite levels in bovine aortic endothelial cells (BAECs) after gamma irradiation. As well, ASMase activity and ceramide levels were inhibited by sildenafil (Wortel et al., 2019).
Within brain cells, several antioxidants have been found to attenuate oxidative stress-induced alterations in signaling pathways. These antioxidants include Melandrii Herba extract, N-acetyl-L-cysteine (NAC), gallocatechin gallate/epigallocatechin-3-gallate, Cornus officinalis (CC) and fermented CC (FCC), L-165041, fucoxanthin, and edaravone. These antioxidants were shown to reduce ROS and subsequently decrease phosphorylation of MAPKs such as ERK1/2, JNK1/2 and p38 after exposure to radiation, H2O2 or LPS (Lee et al., 2017; Deng et al., 2012; Park et al., 2021; Tian et al., 2020; Schnegg et al., 2012; Zhao et al., 2017; Zhao et al., 2013; El-Missiry et al., 2018). Another documented modulator is mesenchymal stem-cell conditioned medium (MSC-CM), which was able to alleviate oxidative stress in HT22 cells and restore levels of p53 (Huang et al., 2021).

Uncertainties and inconsistencies:
-
MAPK pathways can exhibit varied responses after exposure to oxidative stress. The expected response is an increase in the activity of the ERK, JNK, and p38 pathways as protein phosphatases, involved in the inactivation of MAPK pathways, are deactivated by oxidative stress (Valerie et al., 2007). Although some studies observe this (Azimzadeh et al., 2021; Sakata et al., 2015), others show a decrease (Fan et al., 2017) or varying changes (Azimzadeh et al., 2015) in the MAPK pathways.
The assays employed in studies to assess the KEs may lead to variations in the quantitative understanding of observations.

Known modulating factors:
Modulating factor | Details | Effects on the KER | References
Drug | Fenofibrate (PPARα activator, PPARα is a transcription factor that can activate antioxidant response) | Treatment of mice with 100 mg/kg of body weight daily for 2 weeks before and 2 weeks after radiation restored SOD activity, returned the level of phosphorylated MAPK proteins and increased Nrf2 levels. | Azimzadeh et al., 2021
Drug | L-carnitine (antioxidant) | L-carnitine injections (100 mg/kg) following irradiation resulted in decreased DHE staining, indicating ROS, and increased p-p38/p38 and p-Nrf2/Nrf2. | Fan et al., 2017
Drug | Bradykinin potentiating factor (BFP) (antioxidant) | Treatment with BFP (1ug/g) after irradiation showed decreased AngII and aldosterone levels compared to irradiation alone. | Hasan, Radwan & Galal, 2020
Drug | Sildenafil | Sildenafil (5 uM) inhibits O2- production and attenuates intracellular peroxynitrite in BAECs after 10 Gy irradiation. As well, ASMase activity and ceramide generation was inhibited. | Wortel et al., 2019
Drug | DPI (NOX-inhibitor) | Inhibits O2- production and intracellular H2O2 in BAECs after 10 Gy irradiation. | Wortel et al., 2019
Drug | Edaravone (EDA) which acts as a free radical scavenger | EDA treatment was able to reduce the levels of ROS and consequently decrease the expression levels of phosphorylated JNK, p38 and ERK1/2. | Zhao et al., 2013
Drug | Melandrii Herba extract (antioxidant) | The extract was able to reduce the H2O2-induced phosphorylation of ERK1/2, JNK1/2 and p38 in human neuroblastoma SH-SY5Y cells. | Lee et al., 2017
Drug | N-acetyl-L-cysteine, or NAC (antioxidant) | Attenuated the effects of H2O2 in BV-2 murine microglial cells as treatment with NAC reduced c-Jun and ERK1/2 phosphorylation. | Deng et al., 2012
Drug | Gallocatechin gallate (GCG) or epigallocatechin-3-gallate (EGCG), both of which have antioxidant properties | GCG and EGCG inhibits ROS accumulation in mouse hippocampal-derived HT22 cells and Wistar rats, respectively. This consequently reduced glutamate-induced phosphorylation of MAPKs (ERK and JNK) and returned p53 to control levels. | Park et al., 2021; El-Missiry et al., 2018
Drug | Cornus officinalis (CC) and fermented CC (FCC), both of which have antioxidant properties | Both CC and FCC were able to reduce intracellular ROS generation in H2O2-induced neurotoxicity in SH-SY5Y human neuroblastoma cells. This was accompanied with a decrease in ERK1/2, JNK and p38 phosphorylation. | Tian et al., 2020
Drug | L-165041, a PPARδ agonist (PPARα is a transcription factor that can activate antioxidant response). | 10 Gy of 137Cs irradiation resulted in an increase in intracellular ROS and c-Jun, MEK1/2 and ERK1/2 phosphorylation in BV-2 cells, all of which were attenuated with L-165041 treatment. | Schnegg et al., 2012
Drug | Fucoxanthin (antioxidant) | Fucoxanthin was able to inhibit the LPS-induced increase in intracellular ROS and phosphorylation of JNK, ERK and p38. | Zhao et al., 2017
Media | Mesenchymal stem-cell conditioned medium (MSC-CM) | MSC-CM was able to inhibit the X-ray-induced increase in ROS and MDA levels and decrease in SOD and GSH levels, resulting in activation of PI3/Akt. | Huang et al., 2021

Quantitative understanding:
The tables below provide representative examples of quantitative linkages between the two key events. It was difficult to identify a general trend across all the studies due to differences in experimental design and reporting of the data. All data that is represented is statistically significant unless otherwise indicated.
Dose/Incidence Concordance
Reference | Experiment Description | Result
Azimzadeh et al., 2017 | In vitro. HCAECs were irradiated with 0.5 Gy of X-rays (0.5 Gy/min). Protein carbonylation and GSTO1 antioxidant levels were measured with a carbonylation assay and immunoblotting, respectively. Proteins from various signaling pathways including RhoGDI, p16, and p21 were measured with immunoblotting. | After 0.5 Gy, carbonyl content increased a maximum of 1.2-fold and GSTO1 decreased a maximum of 0.78-fold. After 0.5 Gy, p-RhoGDI decreased a maximum of 0.7-fold, p16 increased a maximum of 1.5-fold, and p21 increased a maximum of 1.2-fold.
Kenchegowda et al., 2018 | In vivo. Male 3- to 5-month-old Gottingen minipigs and Sinclair minipigs were whole-body irradiated with 1.7-2.3 Gy of 60Co gamma rays (0.6 Gy/min). Both survivors (n=23) and euthanized moribund animals (n=17) had measurements taken for oxidative stress and altered signaling taken from the heart. SOD, CAT, and p67 (subunit of NADPH oxidase/NOX, involved in producing superoxide) levels were determined with western blot. ELISA and western blot were used to measure altered signaling in the IGF/PI3K/Akt pathway. | Compared to survivors, radiation induced a 2.1-fold increase in p67, 0.87-fold decrease in SOD, and a 0.83-fold decrease in CAT (non-significant, ns) in the deceased group. Compared to survivors, the ratio of activated (phosphorylated) to total IGF-1R and the ratio of activated (phosphorylated) to total Akt both decreased 0.5-fold in the deceased group.
Fan et al., 2017 | In vivo. 10-week-old male C57BL/6J mice were irradiated with 60Co gamma rays at 3Gy/day for 5 days. Left ventricular cardiac tissue was harvested for analysis. ROS was detected by dihydroethidium (DHE) staining. MAPK and Nrf2 signaling molecules were measured by western blot. | Following irradiation, ROS production increased by 3.6-fold. p-p38/p38 decreased by 0.36-fold and p-Nrf2/Nrf2 decreased by 0.14-fold.
Hasan, Radwan & Galal, 2020 | In vivo. 6-week-old male Wistar rats were irradiated with 6 Gy 137Cs gamma rays. Oxidative stress was measured by MDA and GSH in heart tissue. Angiotensin II (AngII) and aldosterone, key molecules in the RAAS pathway, were measured with ELISA kits in serum. | Following irradiation, MDA levels increased by 1.5-fold and GSH levels decreased by 0.5-fold. AngII and aldosterone increased 1.4-fold compared to control.
Azimzadeh et al., 2015 | In vivo. Male 10-week-old C57BL/6 mice were irradiated with 8 and 16 Gy of X-rays. SOD, MDA, and protein carbonylation levels were determined with immunoblotting, lipid peroxidation, and protein carbonylation assays, respectively, in heart tissue. Proteins in various signaling pathways were measured with immunoblotting in heart tissue. | SOD decreased 0.7-fold at both 8 and 16 Gy and MDA increased 1.4-fold after 8 Gy and 2.1-fold after 16 Gy. Protein carbonylation increased 1.4-fold after 16 Gy. Levels and activity of proteins in the PI3K/Akt pathway were decreased between 0.5- and 0.1-fold at both 8 and 16 Gy. The ERK/MAPK pathway was found decreased 0.5-fold at 16 Gy and the p38/MAPK pathway was found increased 1.3-fold at 16 Gy. p16 was increased 1.6-fold at both 8 and 16 Gy. p21 was increased 2.4-fold at both 8 and 16 Gy.
Sakata et al., 2015 | In vitro. HUVECs were irradiated with 10 Gy X-rays at a dose rate of 5 Gy/min. Measurements were performed 0-72 h post-irradiation. ROS was detected by fluorescence microscopy. MAPK, Akt, p-p38, JNK and ERK1/2 signaling molecules were measured by western blot. | Following 10 Gy irradiation, the intensity representing ROS generation increased 20- and 30-fold at the 24 and 72 h timepoints, respectively. MAPK, p38 and JNK remained unchanged for the 72 h measured following 10 Gy irradiation. p-Akt/Akt in HUVECs after 10 Gy irradiation showed an initial decrease at 5 min and a delayed decrease of 0.5-fold at 6-24 h. p-ERK1/2 decreased at 5 min then increased to a maximum 1.75-fold change.
Wortel et al., 2019 | In vitro. BAECs were irradiated with 10 Gy 137Cs gamma rays at a rate of 1.66 Gy/min. Extracellular H2O2 was measured by Amplex Red Assay, intracellular H2O2 levels were determined by HyPer sensor and peroxynitrite was quantified by chemiluminescence assay. Superoxide levels were quantified by luminescence after treatment with Diogenes Complete Enhancer Solution. The activation of the ASMase enzyme and the levels of ceramide were quantified by radioenzymatic assay to deter mine the changes on the ASMase/ceramide pathway. | Following 10 Gy irradiation, intracellular H2O2 increased to a maximum 1.35-fold. Extracellular H2O2 increased by 1.75-fold. Peroxynitrite increased by 2.86-fold after 10 Gy (Fig 5). Superoxide levels increased over 350% at 2 minutes after 10 Gy irradiation. ASMase activity increased to a maximum 5.6-fold at 5 min after irradiation, then decreased and remained unchanged until the 30 min time-point. Ceramide increased from -500 to over 3000 pmol/106 cells. The significance of these changes was not indicated against a control.
Azimzadeh et al., 2021 | In vivo. Male C57BL/6J mice 8 weeks of age were irradiated with 16 Gy of X-rays to the heart. SOD antioxidant activity and MDA in heart tissue were determined with an assay kit and lipid peroxidation assay, respectively. The level of proteins in MAPK pathways were determined by ELISA in heart tissue. | After 16 Gy, SOD decreased 0.8-fold and MDA increased 1.3-fold. After 16 Gy, p-ERK increased 1.5-fold, p-p38 increased 1.3-fold, and p-JNK increased 1.3-fold.
El-Missiry et al., 2018 | In vivo. Male Wistar rats were irradiated with gamma rays (137Cs source, 4 Gy, 0.695 cGy/s) and measurements were taken from the hippocampus. Assay kits were used to assess levels of oxidative stress for marker 4-HNE (4-hydroxy-2-nonenal) and antioxidant markers GSH, glutathione peroxidase (GPx) and glutathione reductase (GR). Levels of p53 were determined using an assay kit. | After 4 Gy, 4-HNE increased 2.4-fold, protein carbonylation increased 3.2-fold, GSH decreased 0.4-fold, GPx decreased 0.3-fold, GR decreased 0.2-fold, and p53 increased 2.7-fold.
Suman et al., 2013 | In vivo. Female adult C57BL/6J mice were irradiated with 1.6 Gy of 56Fe or 2 Gy of 137Cs gamma irradiation at 1 Gy/min, then measurements were taken from the cerebral cortex. ROS levels were determined with flow cytometry and 4-HNE levels were assessed with immunohistochemical staining. p21 and p53 levels were determined with immunoblotting. | ROS increased a maximum of 1.2-fold after gamma rays and 1.4-fold after 56Fe radiation. The number of 4-HNE+ cells increased a maximum of 4.4-fold after gamma radiation and 14-fold after 56Fe radiation. p21 increased a maximum of 1.5-fold after gamma rays and 3-fold after 56Fe radiation. p53 increased a maximum of 8.4-fold after gamma rays and 9-fold after 56Fe radiation.
Limoli et al., 2004 | In vivo. Adult male C57BL/6J mice were irradiated with 1-10 Gy of X-ray at 1.75 Gy/min. MDA levels in the hippocampus were measured using an assay kit and Western blot was used to determine p53 and p21 levels. In vitro. Neural precursor cells from the rat hippocampus were irradiated with 1-10 Gy of X-ray at 4.5 Gy/min. ROS levels were measured using CM-H2DCFDA dye and Western blot was used to measure p53 and p21 levels. | MDA levels increased about 30% at 10 Gy. ROS increased a maximum of 31% at 1 Gy and 35% at 5 Gy, after 24 and 12 hours, respectively. At 5 Gy, p53 levels increased a maximum of 4-fold, while p- p21 also increased at this dose.
Tian et al., 2020 | In vivo. C57BL/6J mice (including miR-137-/- and Src-/- models) underwent middle cerebral artery occlusion (MCAO) to simulate ischemic stroke and measurements were taken 7 days later in the cerebral cortex. ROS levels were measured with DCFH-DA fluorescent dye. Signaling molecules were measured with western blotting or RT-qPCR. | ROS increased 1.8-fold. ERK1/2, p38 and JNK mRNA increased 2- to 3- fold. The ratios of phosphorylated to total ERK1/2, p38 and JNK increased 2- to 3- fold as well.
Hladik et al., 2020 | In vivo. Female B6C3F1 mice were exposed to total body 60Co gamma irradiation at 0.063, 0.125, or 0.5 Gy and at a dose rate of 0.063 Gy/min. Measurements from the hippocampus were taken up to 24 months post-irradiation. Protein levels in various signaling pathways (CREB, p38, ERK1/2, pro-apoptotic Bax and cleaved caspase 3, anti-apoptotic Bcl-xL) were determined with immunoblotting. | Carbonylated proteins (indicative of ROS levels) were elevated in the 0.125 and 0.5 Gy group by approximately 25% and 30%, respectively. CREB phosphorylation increased by approximately 20% and 25% at 0.063 and 0.125 Gy, respectively. Phosphorylated p38 increased by approximately 100% and 80% at 0.063 and 0.125 Gy, respectively. Phosphorylated ERK1/2 increased by approximately 100% and 90% at 0.063 and 0.125 Gy, respectively. Anti-apoptotic BCL-xL decreased by 1.7-fold at 0.5 Gy, whereas pro-apoptotic Bax increased by approximately 2-fold at this dose. Caspase 3 also increased by approximately 2-fold at 0.5 Gy.
Carvour et al., 2008 | In vitro. Mesencephalic dopaminergic neuronal cell line (N27) derived from rat mesencephalon were exposed to 3, 10, or 30 μM of H2O2. ROS levels were detected using dihydroethidine dye and flow cytometry. Western blot was used to detect cleaved PKCδ and Sytox fluorescence was used to measure caspase-3 enzyme activity. | Exposure to 10 and 30 μM hydrogen peroxide resulted in 34 and 58% increases in ROS production, respectively, compared to untreated N27 cells. Exposure to 3, 10, and 30 μM hydrogen peroxide resulted in 2-, 10-, and 9-fold increases in caspase-3 enzyme activity. Lastly, exposure to 10 and 30 μM H2O2 dose-dependently induced proteolytic cleavage of PKCδ.
Chen et al., 2009 | In vitro. PC12 and SH-SY5Y human cells were incubated with hydrogen peroxide. The production of ROS was measured by detecting the fluorescent intensity of oxidant-sensitive probe CM-H2DCFDA. Western blot analysis was used to assess activation of MAPKs. | Treatment with H2O2 for 24 h resulted in a concentration-dependent increase of ROS production at the concentrations of 0–1 mM in PC12 and SH-SY5Y cells. In comparison with PC12, SH-SY5Y cells appeared to be more sensitive to H2O2, thereby showing a decreased ROS production at 2 mM. Additionally, treatment of PC12 cells with H2O2 for 2 h increased phosphorylation of Erk1/2 and p38 in a concentration-dependent manner. Noticeably, H2O2-activation of JNK resulted in a robust (5–10-fold) increase of protein expression and phosphorylation of c-Jun at 0.3–1 mM. Similar results were also seen in SH-SY5Y cells (data not shown).
Time Concordance
Reference | Experiment Description | Result
Azimzadeh et al., 2017 | In vitro. HCAECs were irradiated with 0.5 Gy of X-rays (0.5 Gy/min). Protein carbonylation and GSTO1 antioxidant level were measured with a carbonylation assay and immunoblotting, respectively. Proteins from various signaling pathways including RhoGDI, p16 and p21 were measured with immunoblotting. Measurements were taken at 1, 7, and 14 days after irradiation. | After 7 and 14 days, carbonyl content increased 1.2-fold (insignificant increase at 1 day post-irradiation). After 1-14 days, GSTO1 decreased 0.78-fold (significant decreases at all timepoints). After 1 and 7 days, p-RhoGDI decreased 0.7-fold (non-significant decrease at 14 days post-irradiation). p16 increased 1.2-fold after 7 days and 1.5-fold after 14 days (non-significant increase at 1 day post-irradiation). p21 increased 1.2-fold after 7 and 14 days (insignificant increase at 1 day post-irradiation).
Wortel et al., 2019 | In vitro. BAECs were irradiated with 10 Gy 137Cs gamma rays at a rate of 1.66 Gy/min. Superoxide levels were quantified by luminescence after treatment with Diogenes Complete Enhancer Solution. The activation of the ASMase enzyme and the levels of ceramide were quantified by radioenzymatic assay to deter mine the changes on the ASMase/ceramide pathway. | Superoxide increased by over 350% at 2 minutes post-irradiation. ASMase activity increased to a maximum 5.6-fold at 5 min post-irradiation. Ceramide increased from -500 to over 3000 pmol/106 cells at 5 minutes post-irradiation. The significance of these changes was not indicated against a control.
Suman et al., 2013 | In vivo. Female adult C57BL/6J mice were irradiated with 1.6 Gy of 56Fe or 2 Gy of 137Cs gamma irradiation at 1 Gy/min, then measurements were taken from the cerebral cortex until up to 12 months. ROS levels were determined with flow cytometry and 4-HNE levels were determined with immunohistochemical staining. p21 and p53 levels were determined with immunoblotting. | All changes after 56Fe radiation were found after both 2 and 12 months post-irradiation. Most endpoints were also increased at both time points following gamma irradiation, however, p21 only increased at 12 months by 3-fold, but not 2 months, while oxidative stress was shown at 2 months (0.2-fold increase).
Xu et al., 2019 | In vitro. Adult male C57BL/6 mice experienced chronic cold stress for various lengths (1, 2 and 3 weeks). Brain tissue was then collected, and Western blot was used to measure MDA and proteins of MAPK (JNK, ERK and p38). | MDA levels increased in a time-dependent manner. At 1 week, there was an approximate 3-fold increase, at 2 weeks was an approx. 4-fold increase and for 3 weeks, there was an approx. 5-fold increase in response to cold stress. Phosphorylated JNK increased by ∼10% (1 week) and ∼30% at 2 and 3 weeks compared to room temperature control. Phosphorylated ERK increased by ∼60% at 1 week, ∼150% at 2 weeks and ∼140% at 3 weeks. Phosphorylated p38 increased by ∼50% at 1 week, ∼100% at 2 weeks and ∼150% at 3 weeks.
Chen et al., 2009 | In vitro. PC12 and SH-SY5Y human cells were incubated with hydrogen peroxide. The production of ROS was measured by detecting the fluorescent intensity of oxidant-sensitive probe CM-H2DCFDA. Western blot analysis was used to assess activation of MAPKs. | They observed that H2O2 induced phosphorylation of MAPKs in a time-dependent fashion. Within 5–15 min, H2O2 increased phosphorylation of Erk1/2, JNK and p38, and such phosphorylation was sustained for over 2 h. Consistently, high levels of c-Jun and phospho-c-Jun were induced.

Feedback loops:
ROS can upregulate protein kinase C, which stimulates the production of ceramide from sphingomyelinase. Ceramide activates NADPH oxidase, which can then produce more ROS (Soloviev & Kizub, 2019). Another feedback loop exists between the Nrf2/HO-1 signaling pathway and oxidative stress. The Nrf2/HO-1 signaling pathway is involved in negative feedback of oxidative stress, activating transcription of anti-oxidative enzymes to regulate cellular ROS and maintain a redox balance (Tahimic & Globus, 2017; Tian et al., 2017). Lastly, the MAPK pathway also exhibits a feedback loop. ERK can regulate ROS levels indirectly through p22phox, which increases ROS and upregulates antioxidants by Nrf2 activation. JNK activation can lead to FoxO activation, thereby resulting in antioxidant production (Arfin et al., 2021; Essers et al., 2004).

Taxonomic applicability:
Based on the prioritized studies presented here, the evidence of taxonomic applicability is low for humans despite there being strong plausibility as the evidence only includes in vitro human cell-derived models. The taxonomic applicability for mice and rats is considered high as there is much available data using in vivo rodent models that demonstrate the concordance of the relationship. The taxonomic applicability was determined to be moderate for pigs as only one in vivo study provided meaningful support to the relationship. In terms of sex applicability, all in vivo studies that indicated the sex of the animals used male animals, therefore, the evidence for males is high and females is considered to be low for this KER. The majority of studies used adolescent animals, with a few using adult animals. Preadolescent animals were not used to support the KER; however, the relationship in preadolescent animals is still plausible.

References:
Annunziato, L. (2003), "Apoptosis induced in neuronal cells by oxidative stress: role played by caspases and intracellular calcium ions", Toxicology Letters, Vol. 139/2–3, https://doi.org/10.1016/S0378-4274(02)00427-7.
Arfin, S. et al. (2021), “Oxidative Stress in Cancer Cell Metabolism”, Antioxidants 2021, Vol. 10/5, MDPI, Basel, https://doi.org/10.3390/ANTIOX10050642
Azimzadeh, O. et al. (2021), "Activation of pparα by fenofibrate attenuates the effect of local heart high dose irradiation on the mouse cardiac proteome", Biomedicines, Vol. 9/12, MDPI, Basel, https://doi.org/10.3390/biomedicines9121845
Azimzadeh, O. et al. (2017), "Proteome analysis of irradiated endothelial cells reveals persistent alteration in protein degradation and the RhoGDI and NO signalling pathways", International Journal of Radiation Biology, Vol. 93/9, Informa, London, https://doi.org/10.1080/09553002.2017.1339332
Azimzadeh, O. et al. (2015), "Integrative proteomics and targeted transcriptomics analyses in cardiac endothelial cells unravel mechanisms of long-term radiation-induced vascular dysfunction", Journal of Proteome Research, Vol. 14/2, American Chemical Society, Washington, https://doi.org/10.1021/pr501141b
Boyce, B. F. and L. Xing. (2007), "The RANKL/RANK/OPG pathway", Current Osteoporosis Reports, Vol. 5/3, https://doi.org/10.1007/s11914-007-0024-y
Cabrera, M. P. and R. H. Chihuailaf. (2011), "Antioxidants and the Integrity of Ocular Tissues", Veterinary Medicine International, Vol. 2011, Hindawi, London, https://doi.org/10.4061/2011/905153
Carvour, M. et al. (2008), "Chronic Low-Dose Oxidative Stress Induces Caspase-3-Dependent PKCδ Proteolytic Activation and Apoptosis in a Cell Culture Model of Dopaminergic Neurodegeneration", Annals of the New York Academy of Sciences, Vol. 1139/1, https://doi.org/10.1196/annals.1432.020.
Chen, L. et al. (2009), "Hydrogen peroxide-induced neuronal apoptosis is associated with inhibition of protein phosphatase 2A and 5, leading to activation of MAPK pathway", The International Journal of Biochemistry & Cell Biology, Vol. 41/6, Elsevier, Amsterdam, https://doi.org/10.1016/j.biocel.2008.10.029.
Crossthwaite, A. J., S. Hasan and R. J. Williams. (2002), "Hydrogen peroxide-mediated phosphorylation of ERK1/2, Akt/PKB and JNK in cortical neurones: dependence on Ca2+ and PI3-kinase", Journal of Neurochemistry, Vol. 80/1, John Wiley & Sons, Hoboken, https://doi.org/10.1046/j.0022-3042.2001.00637.x.
Deng, Z. et al. (2012), "Radiation-Induced c-Jun Activation Depends on MEK1-ERK1/2 Signaling Pathway in Microglial Cells", (I. Ulasov, Ed.) PLoS ONE, Vol. 7/5, https://doi.org/10.1371/journal.pone.0036739.
El-Missiry, M. A. et al. (2018), "Neuroprotective effect of epigallocatechin-3-gallate (EGCG) on radiation-induced damage and apoptosis in the rat hippocampus", International Journal of Radiation Biology, Vol. 94/9, https://doi.org/10.1080/09553002.2018.1492755.
Fan, Z. et al. (2017), "L-carnitine preserves cardiac function by activating p38 MAPK/Nrf2 signalling in hearts exposed to irradiation", European Journal of Pharmacology, Vol. 804, Elsevier, Amsterdam, https://doi.org/10.1016/j.ejphar.2017.04.003
Hasan, H. F., R. R. Radwan and S. M. Galal. (2020), "Bradykinin‐potentiating factor isolated from Leiurus quinquestriatus scorpion venom alleviates cardiomyopathy in irradiated rats via remodelling of the RAAS pathway", Clinical and Experimental Pharmacology and Physiology, Vol. 47/2, Wiley, https://doi.org/10.1111/1440-1681.13202
Hladik, D. et al. (2020), "CREB Signaling Mediates Dose-Dependent Radiation Response in the Murine Hippocampus Two Years after Total Body Exposure", Journal of Proteome Research, Vol. 19/1, https://doi.org/10.1021/acs.jproteome.9b00552.
Huang, Y. et al. (2021), "Mesenchymal Stem Cell-Conditioned Medium Protects Hippocampal Neurons From Radiation Damage by Suppressing Oxidative Stress and Apoptosis", Dose-Response, Vol. 19/1, https://doi.org/10.1177/1559325820984944.
Hughson, R. L., A. Helm and M. Durante. (2018), "Heart in space: Effect of the extraterrestrial environment on the cardiovascular system", Nature Reviews Cardiology, Vol. 15/3, Nature, https://doi.org/10.1038/nrcardio.2017.157
Kenchegowda, D. et al. (2018), "Selective Insulin-like Growth Factor Resistance Associated with Heart Hemorrhages and Poor Prognosis in a Novel Preclinical Model of the Hematopoietic Acute Radiation Syndrome", Radiation Research, Vol. 190/2, BioOne, https://doi.org/10.1667/RR14993.1
Kozbenko, T. et al. (2022), “Deploying elements of scoping review methods for adverse outcome pathway development: a space travel case example”, International Journal of Radiation Biology, Vol. 98/12. https://doi.org/10.1080/09553002.2022.2110306
Lee, K., A. Lee and I. Choi. (2017), "Melandrii Herba Extract Attenuates H2O2-Induced Neurotoxicity in Human Neuroblastoma SH- SY5Y Cells and Scopolamine-Induced Memory Impairment in Mice", Molecules, Vol. 22/10, MDPI, Basel, https://doi.org/10.3390/molecules22101646.
Lehtinen, M. and A. Bonni. (2006), "Modeling Oxidative Stress in the Central Nervous System", Current Molecular Medicine, Vol. 6/8, https://doi.org/10.2174/156652406779010786.
Li, J. et al. (2013), "Oxidative Stress and Neurodegenerative Disorders", International Journal of Molecular Sciences, Vol. 14/12, https://doi.org/10.3390/ijms141224438.
Limoli, C. L. et al. (2004), "Radiation Response of Neural Precursor Cells: Linking Cellular Sensitivity to Cell Cycle Checkpoints, Apoptosis and Oxidative Stress", Radiation Research, Vol. 161/1, https://doi.org/10.1667/RR3112.
Essers, M. A. et al. (2004), “FOXO transcription factor activation by oxidative stress mediated by the small GTPase Ral and JNK”. The EMBO journal, Vol. 23/24, EMBO, https://doi.org/10.1038/sj.emboj.7600476
Nagane, M. et al. (2021), "DNA damage response in vascular endothelial senescence: Implication for radiation-induced cardiovascular diseases", Journal of Radiation Research, Vol. 62/4, Oxford University Press, Oxford, https://doi.org/10.1093/jrr/rrab032
Park, H. et al. (2016), "GDF15 contributes to radiation-induced senescence through the ROS-mediated p16 pathway in human endothelial cells", Oncotarget, Vol. 7/9, https://doi.org/10.18632/oncotarget.7457
Park, D. H. et al. (2021), "Neuroprotective Effect of Gallocatechin Gallate on Glutamate-Induced Oxidative Stress in Hippocampal HT22 Cells", Molecules, Vol. 26/5, MDPI, Basel, https://doi.org/10.3390/molecules26051387.
Ping, Z. et al. (2020), "Oxidative Stress in Radiation-Induced Cardiotoxicity", Oxidative Medicine and Cellular Longevity, Vol. 2020, Hindawi, London, https://doi.org/10.1155/2020/3579143
Ramadan, R. et al. (2021), "The role of connexin proteins and their channels in radiation-induced atherosclerosis", Cellular and Molecular Life Sciences, Vol. 78, Nature, https://doi.org/10.1007/s00018-020-03716-3
Ramalingam, M. and S.-J. Kim. (2012), "Reactive oxygen/nitrogen species and their functional correlations in neurodegenerative diseases", Journal of Neural Transmission, Vol. 119/8, Springer Nature, Berlin, https://doi.org/10.1007/s00702-011-0758-7.
Ruffels, J., M. Griffin and J. M. Dickenson. (2004), "Activation of ERK1/2, JNK and PKB by hydrogen peroxide in human SH-SY5Y neuroblastoma cells: role of ERK1/2 in H2O2-induced cell death", European Journal of Pharmacology, Vol. 483/2–3, Elsevier, Amsterdam https://doi.org/10.1016/j.ejphar.2003.10.032.
Sakata, K. et al. (2015), "Roles of ROS and PKC-βII in ionizing radiation-induced eNOS activation in human vascular endothelial cells", Vascular Pharmacology, Vol. 70, Elsevier, Amsterdam, https://doi.org/10.1016/j.vph.2015.03.016
Schmidt-Ullrich, R. K. et al. (2000), "Signal transduction and cellular radiation responses.", Radiation research, Vol. 153/3, BioOne,https://doi.org/10.1667/00337587(2000)153[0245:stacrr]2.0.co;2
Schnegg, C. I. et al. (2012), "PPARδ prevents radiation-induced proinflammatory responses in microglia via transrepression of NF- κB and inhibition of the PKCα/MEK1/2/ERK1/2/AP-1 pathway", Free Radical Biology and Medicine, Vol. 52/9, https://doi.org/10.1016/j.freeradbiomed.2012.02.032.
Soloviev, A. I. and I. V. Kizub. (2019), "Mechanisms of vascular dysfunction evoked by ionizing radiation and possible targets for its pharmacological correction", Biochemical Pharmacology, Vol. 159, Elsevier, Amsterdam, https://doi.org/10.1016/j.bcp.2018.11.019
Suman, S. et al. (2013), "Therapeutic and space radiation exposure of mouse brain causes impaired DNA repair response and premature senescence by chronic oxidant production", Aging, Vol. 5/8, https://doi.org/10.18632/aging.100587.
Sun, Y. et al. (2013), "Treatment of hydrogen molecule abates oxidative stress and alleviates bone loss induced by modeled microgravity in rats", Osteoporosis International, Vol. 24/3, Nature, https://doi.org/10.1007/s00198-012-2028-4
Tahimic, C. G. T. and R. K. Globus. (2017), “Redox Signaling and Its Impact on Skeletal and Vascular Responses to Spaceflight”, International Journal of Molecular Sciences, Vol. 18/10, MDPI, Basel, https://doi.org/10.3390/IJMS18102153
Tian, Y. et al. (2017), "The impact of oxidative stress on the bone system in response to the space special environment", International Journal of Molecular Sciences, Vol. 18/10, MDPI, Basel, https://doi.org/10.3390/ijms18102132
Tian, W. et al. (2019), "Neuroprotective Effects of Cornus officinalis on Stress-Induced Hippocampal Deficits in Rats and H2O2- Induced Neurotoxicity in SH-SY5Y Neuroblastoma Cells", Antioxidants, Vol. 9/1, MDPI, Basel, https://doi.org/10.3390/antiox9010027.
Tian, R. et al. (2020), "miR-137 prevents inflammatory response, oxidative stress, neuronal injury and cognitive impairment via blockade of Src-mediated MAPK signaling pathway in ischemic stroke", Aging, Vol. 12/11, https://doi.org/10.18632/aging.103301.
Valerie, K. et al. (2007), "Radiation-induced cell signaling: inside-out and outside-in", Molecular Cancer Therapeutics, Vol. 6/3, American Association for Cancer Research, https://doi.org/10.1158/1535-7163.MCT-06-0596
Venkatesulu, B. P. et al. (2018), “Radiation-Induced Endothelial Vascular Injury: A Review of Possible Mechanisms”, JACC: Basic to translational science, Vol. 3/4, Elsevier, Amsterdam, https://doi.org/10.1016/j.jacbts.2018.01.014.
Wang. (2010), "Selective neuronal vulnerability to oxidative stress in the brain", Frontiers in Aging Neuroscience, https://doi.org/10.3389/fnagi.2010.00012.
Wang, Y., M. Boerma and D. Zhou. (2016), "Ionizing Radiation-Induced Endothelial Cell Senescence and Cardiovascular Diseases", Radiation Research, Vol. 186/2, BioOne, https://doi.org/10.1667/RR14445.1
Wortel, R. C. et al. (2019), "Sildenafil Protects Endothelial Cells From Radiation-Induced Oxidative Stress", The Journal of Sexual Medicine, Vol. 16/11, Elsevier, Amsterdam, https://doi.org/10.1016/j.jsxm.2019.08.015
Wu, Y., M. Chen and J. Jiang. (2019), "Mitochondrial dysfunction in neurodegenerative diseases and drug targets via apoptotic signaling", Mitochondrion, Vol. 49, https://doi.org/10.1016/j.mito.2019.07.003.
Xu, B. et al. (2019), "Oxidation Stress-Mediated MAPK Signaling Pathway Activation Induces Neuronal Loss in the CA1 and CA3 Regions of the Hippocampus of Mice Following Chronic Cold Exposure", Brain Sciences, Vol. 9/10, MDPI, Basel, https://doi.org/10.3390/brainsci9100273.
Zhao, Z.-Y. et al. (2013), "Edaravone Protects HT22 Neurons from H 2 O 2 -induced Apoptosis by Inhibiting the MAPK Signaling Pathway", CNS Neuroscience & Therapeutics, Vol. 19/3, John Wiley & Sons, Hoboken, https://doi.org/10.1111/cns.12044.
Zhao, D. et al. (2017), "Anti-Neuroinflammatory Effects of Fucoxanthin via Inhibition of Akt/NF-κB and MAPKs/AP-1 Pathways and Activation of PKA/CREB Pathway in Lipopolysaccharide-Activated BV-2 Microglial Cells", Neurochemical Research, Vol. 42/2, Springer Nature, Berlin, https://doi.org/10.1007/s11064-016-2123-6